# acylglucosaminylphosphatidylinositol
Type: small molecule
Organism: Homo sapiens
Identifier: CHEBI:52572

Curated causal relations that act on it:
- Glycosylphosphatidylinositol-mannosyltransferase I complex (complex: PIGM, PIGX) down-regulates the quantity of acylglucosaminylphosphatidylinositol (small molecule) by chemical modification.
  Evidence (PMID 15635094; Homo sapiens): Glycosyltransferases that mediate these reactions are ER-resident multitransmembrane proteins with common characteristics, forming a superfamily of >10 enzymes. Here, we report an essential component of glycosylphosphatidylinositol-mannosyltransferase I (GPI-MT-I), which transfers the first of the four mannoses in the GPI-anchor precursors. PIG-X Associates with and Stabilizes PIG-M